MNXR96983: Cob(II)yrinic acid a,c-diamide reductase

Reaction: NADH + 2 Cob(II)yrinate a,c diamide = 2 Cob(I)yrinate a,c diamide + NAD(+)
Not balanced or not checked.
Compounds:
- NADH (MNXM10; chebi:57945), C21H27N7O14P2, charge -2, SMILES NC(=O)C1=CN([C@@H]2O[C@H](COP(=O)([O-])OP(=O)([O-])OC[C@H]3O[C@@H](N4C=NC5=C4N=CN=C5N)[C@H](O)[C@@H]3O)[C@@H](O)[C@H]2O)C=CC1
- Cob(II)yrinate a,c diamide (MNXM741313; biggM:co2dam)
- Cob(I)yrinate a,c diamide (MNXM741370; biggM:co1dam)
- NAD(+) (MNXM8; chebi:57540), C21H26N7O14P2, charge -1, SMILES NC(=O)C1=CC=C[N+]([C@@H]2O[C@H](COP(=O)([O-])OP(=O)([O-])OC[C@H]3O[C@@H](N4C=NC5=C4N=CN=C5N)[C@H](O)[C@@H]3O)[C@@H](O)[C@H]2O)=C1

The same reaction in each source database:
- BiGG CYRDAR (Cob(II)yrinic acid a,c-diamide reductase): H+ + Nicotinamide adenine dinucleotide + 2 Cob(I)yrinate a,c diamide = Nicotinamide adenine dinucleotide - reduced + 2 Cob(II)yrinate a,c diamide
